Possible Homo sapiens genes, matched automatically to the figure's text: TLR1, TLR2, TLR3, TLR4, TLR5, TLR6, TLR7, TLR8, TLR9, TLR10, NFKB1, REL, RELA, SYT1, GORASP1, WNK1, CD40, ARHGEF7, ASCC1, H3P40, IKBKG, CHUK, IKBKB, NFKBIA

Caption: Immune signal processing at the molecular and subcellular scale: the canonical NF-κB pathway. This figure illustrates the logical and biochemical sequence of events that constitute information processing within an immune cell, exemplified by the canonical NF-κB pathway—one of the principal regulatory axes of innate and adaptive immunity. The process begins with the sensing of pathogen-associated molecular patterns (PAMPs) through pattern recognition receptors (PRRs), such as Toll-like receptors (TLRs) on the plasma membrane, which trigger signal transduction into the cytoplasmic compartment. The signal is then coded by the sequential activation of the IKK complex (IKKα, IKKβ, and IKKγ/NEMO), resulting in the phosphorylation and ubiquitination of IκB, targeting it for proteasomal degradation. Once IκB is degraded, the NF-κB complex is released (decoding) and translocates to the nucleus, where it decodes the signal by binding to specific DNA regulatory elements and activating target gene programs. The functional response is reflected in the expression of genes encoding cytokines, chemokines, and survival regulators, orchestrating the immune response. Feedback is achieved through the induction of IκBα, which, once synthesized, returns to the cytoplasm to sequester NF-κB and thus limit the duration and magnitude of the response via a negative feedback loop. Finally, learning is manifested in the induction of epigenetic modifications, such as histone and DNA changes, which establish a molecular memory capable of modulating gene accessibility and the efficiency of future immune responses. Created in https://BioRender.com
Paper: Multiscale information processing in the immune system. Roberto Navarro Quiroz, et al. Front Immunol. 2025;16(NA). PMC12319014, F2
Pathway figure: Immune signal processing at the molecular and subcellular scale: the canonical NFKB pathway
